Caption: Synthesis pathway for the preparation of SUPURs 1–10.
Paper: Novel Polyurethane Scaffolds Containing Sucrose Crosslinker for Dental Application. Marcell Árpád Kordován, et al. Int J Mol Sci. 2022 Jul;23(14):7904. PMC9319899, SF1
Pathway figure: Novel Polyurethane Scaffolds Containing Sucrose Crosslinker for Dental Application
